Organisms with evidence: Oryza sativa, Solanum tuberosum, Avena sativa
Source: MetaCyc

Reaction steps:
1. a [glycerolipid]-linoleate + H2O => linoleate + a glycerolipid + H+ (EC 3.1.1.4)
   no enzyme is linked to this step in the database
2. linoleate + oxygen => (13S)-HPODE (EC 1.13.11.12)
   enzyme: linoleate 13S-lipoxygenase, gene not recorded
   enzyme: linoleate 13S-lipoxygenase [Oryza sativa], encoded by RLL2 (Os08g0508800)
3. (13S)-HPODE + 2 glutathione => 13(S)-HODE + glutathione disulfide + H2O (EC 1.11.1.12)
   no enzyme is linked to this step in the database
4. 13(S)-HODE + an oxidized unknown electron carrier => 13-oxo-9Z,11E-ODE + a reduced unknown electron carrier
   no enzyme is linked to this step in the database
5. linoleate + oxygen => (9S)-HPODE (EC 1.13.11.58)
   enzyme: linoleate 9S-lipoxygenase, gene not recorded
   enzyme: lionoleate:O2 9S-oxidoreductase [Solanum tuberosum], encoded by LOX1 (O24379); cofactors: Fe3+
   enzyme: linoleate:O2 9S-oxidoreductase [Oryza sativa], encoded by r9-LOX1 (Os03g0699700)
   enzyme: linoleate 9S-oxygenase [Solanum tuberosum], encoded by lox1-St-2 (Q9SC16)
   enzyme: linoleate 9S-lipoxygenase [Avena sativa], encoded by LOX2 (G1JSL5), LOX1
   follows step 1
6. (9S)-HPODE + 2 glutathione => 9(S)-HODE + glutathione disulfide + H2O (EC 1.11.1.12)
   no enzyme is linked to this step in the database
7. 9(S)-HODE + an oxidized unknown electron carrier => 9-oxo-ODE + a reduced unknown electron carrier
   no enzyme is linked to this step in the database
8. linoleate + a reduced [NADPH-hemoprotein reductase] + oxygen => 9,10-epoxy-12-cis-octadecenoate + an oxidized [NADPH-hemoprotein reductase] + H2O (EC 1.14.14.M33)
   enzyme: linoleate 9-epoxygenase, gene not recorded
   follows step 1
9. 9,10-epoxy-12-cis-octadecenoate + H2O => 9,10-DiHOME (EC 3.3.2.10)
   no enzyme is linked to this step in the database
10. linoleate + a reduced [NADPH-hemoprotein reductase] + oxygen => vernolate + an oxidized [NADPH-hemoprotein reductase] + H2O (EC 1.14.14.M33)
   enzyme: linoleate 12-epoxygenase, gene not recorded
   follows step 1
11. vernolate + H2O => (9Z)-12,13-dihydroxyoctadeca-9-enoate (EC 3.3.2.10)
   enzyme: epoxide hydrolase, gene not recorded
12. (13S)-HPODE + H2O => 9,12,13-TriHOME
   no enzyme is linked to this step in the database
   follows step 2
13. (9S)-HPODE + H2O => 9(S),10(S),13(S)-TriHOME
   no enzyme is linked to this step in the database
   follows step 5
14. linoleate => trans-EKODE-(E)-Ib
   no enzyme is linked to this step in the database
   follows step 1

Genes (5): RLL2, LOX1, r9-LOX1, lox1-St-2, LOX2

Pathway name: linoleate metabolites biosynthesis

Identifier: PWY-8395
Pathway class: Fatty Acid and Lipid Biosynthesis
Linked pathways: a [glycerolipid]-linoleate -> linoleate biosynthesis I (plants)
Expected taxonomic range: Eukaryota
